stemmadenine O-acetyltransferase
Rhea reaction RHEA:58568

Enzyme classification: EC 2.3.1.323, stemmadenine O-acetyltransferase
Equation: 15alpha-stemmadenine + acetyl-CoA = O-acetyl-15alpha-stemmadenine + CoA
Left side:
- 15alpha-stemmadenine [15α-stemmadenine(1+)]: CHEBI:142674; formula C21H27N2O3, charge 1; SMILES C/C=C1/C[NH+]2CCc3c([nH]c4ccccc34)[C@@](CO)(C(=O)OC)[C@H]1CC2
- acetyl-CoA [acetyl-CoA(4−)]: CHEBI:57288; formula C23H34N7O17P3S, charge -4; SMILES CC(=O)SCCNC(=O)CCNC(=O)[C@H](O)C(C)(C)COP(=O)([O-])OP(=O)([O-])OC[C@H]1O[C@@H](n2cnc3c(N)ncnc32)[C@H](O)[C@@H]1OP(=O)([O-])[O-]
Right side:
- O-acetyl-15alpha-stemmadenine [O-acetyl-15α-stemmadenine(1+)]: CHEBI:142673; formula C23H29N2O4, charge 1; SMILES C/C=C1/C[NH+]2CCc3c([nH]c4ccccc34)[C@@](COC(C)=O)(C(=O)OC)[C@H]1CC2
- CoA [coenzyme A(4−)]: CHEBI:57287; formula C21H32N7O16P3S, charge -4; SMILES CC(C)(COP(=O)([O-])OP(=O)([O-])OC[C@H]1O[C@@H](n2cnc3c(N)ncnc32)[C@H](O)[C@@H]1OP(=O)([O-])[O-])[C@@H](O)C(=O)NCCC(=O)NCCS
Reaction SMILES (left to right): [H][C@@]12CC[NH+](CC/C3=C(\NC4=C3C=CC=C4)[C@@]1(CO)C(=O)OC)C/C2=C/C.CC(=O)SCCNC(=O)CCNC(=O)[C@H](O)C(C)(C)COP(=O)([O-])OP(=O)([O-])OC[C@H]1O[C@@H](N2C=NC3=C2N=CN=C3N)[C@H](O)[C@@H]1OP(=O)([O-])[O-]>>[H][C@@]12CC[NH+](CC/C3=C(\NC4=C3C=CC=C4)[C@@]1(COC(C)=O)C(=O)OC)C/C2=C/C.CC(C)(COP(=O)([O-])OP(=O)([O-])OC[C@H]1O[C@@H](N2C=NC3=C2N=CN=C3N)[C@H](O)[C@@H]1OP(=O)([O-])[O-])[C@@H](O)C(=O)NCCC(=O)NCCS
Status: approved, chemically balanced.
Cross-references: MetaCyc RXN-19971

Enzymes curated in Swiss-Prot (1 proteins, 1 organisms):
- Catharanthus roseus (Madagascar periwinkle) (Vinca rosea): SAT, Stemmadenine O-acetyltransferase (A0A2P1GIW7; physiological direction left-to-right; experimental; PMID:29511102)

Literature: PMID:29511102
